Sesn1 (MGI:MGI:2155278)
GO-CAM causal activity model. Organism: Mus musculus.

Annotated activities:
- Sesn1 acts causally upstream of or within regulation of phosphatidylinositol 3-kinase/protein kinase B signal transduction [direct assay: PMID 22958918]